Pathway figure: Hypothetic molecular mechanisms and modes of the pharmacological action of adaptogen are updated from the authors’ free access publication [66] and authors’ drawings
Paper: Adaptogens in Long-Lasting Brain Fatigue: An Insight from Systems Biology and Network Pharmacology. Alexander Panossian, et al. Pharmaceuticals (Basel). 2025 Feb;18(2). PMC12128733, F8
Automatic matches of the figure's words to Homo sapiens gene names (unchecked): CRH, CAT, IL6, TNF, MT-CO2

Caption: The hypothetic molecular mechanisms and modes of the pharmacological action of adaptogen are updated from the authors’ free access publication [66] and authors’ drawings. Effects of adaptogens on key mediators of neuroendocrine-immune complex, cardiovascular, and detoxifying systems that regulate adaptive stress response to stressors/pathogens in stress and aging-induced diseases and disorders. CRH- and ACTH-induced stimulation of GPCR receptors activates the cAMP-dependent protein kinase (PKA) signaling pathway in the regulation of energy balance and metabolism across multiple systems, including adipose tissue (lipolysis), liver (gluconeogenesis, glucose tolerance), pancreas, gut (insulin exocytosis and sensitivity), etc. The key molecules involved in the PI3K-Akt signaling pathway are receptor tyrosine kinases (RTKs). Activating the PI3K-Akt signaling pathway promotes cell proliferation and growth, stimulates cell cycle vascular remodeling and cell survival, and inhibits cell apoptosis in response to extracellular signals. The nonspecific antiviral action of ginseng is associated with the activation of innate immunity by upregulation of the expression of the pathogen’s pattern recognition receptors, specifically toll-like receptors and TLR-mediated signaling pathways. The protein kinase C (PKC) family of enzymes with isoforms plays an essential cell-type-specific role, particularly in the immune system, through phosphorylation of CARD-CC family proteins and subsequent NF-κB activation. Three stress-activated MAPK signaling pathways playing crucial roles in cell proliferation, differentiation, survival, and death have been implicated in the pathogenesis of many human diseases, including Alzheimer’s disease, Parkinson’s disease, and cancer. (1) The stress factors inducing the activation of the c-Jun N-terminal kinase (JNK)/stress-activated protein kinase (SAPK)-mediated adaptive signaling pathway are heat shock, irradiation, reactive oxygen species, cytotoxic drugs, inflammatory cytokines, hormones, growth factors, and other stresses. Activating the JNK/MAPK10 signaling pathway promotes cell death and apoptosis via the upregulation of proapoptotic genes. (2) The activation of the extracellular-signal-regulated kinase (ERK) pathway is initiated by hormones and stresses to trigger endothelial cell proliferation during angiogenesis, T cell activation, long-term potentiation in hippocampal neurons, phosphorylation of the transcription factor p53, activation of phospholipase A2 in mast cells, followed by activation of biosynthesis leukotrienes and inflammation/allergy, etc. (3) The third major stress-activated p38 signaling pathway contributes to the control of inflammation, the release of cytokines by macrophages and neutrophils, apoptosis, cell differentiation, and cell cycle regulation. Activation is shown in red, while the inhibition is in blue color cycles/ellipses (effect of ginseng/ginsenosides), arrows, and clouds. BDNF, brain-derived neurotrophic factor; cAMP, cyclic adenosine monophosphate; CREB, cAMP-responsive element-binding protein; ERK, extracellular signal-regulated kinase; GSK-3, glycogen synthase kinase-3; JNK, the c-Jun N-terminal kinase (JNK)/stress-activated protein kinase (SAPK MAPK, mitogen-activated protein kinase); NF-κB, nuclear factor-kappa B; Nrf2, nuclear factor E2-related factor 2; PI3K, phosphatidylinositol 3-kinase; PKA, protein kinase A; PKB, protein kinase B; PLC, phospholipase C
